MNXR155022: reaction in the MetaNetX namespace

Reaction: tyramine (MNXM603) + O2 (MNXM735438) = NH4(+) (MNXM729302) + H2O2 (MNXM732620) + 4-hydroxyphenylacetate (MNXM735208)
Not balanced or not checked.
Compounds:
- tyramine (MNXM603; chebi:327995), C8H12NO, charge 1, SMILES [NH3+]CCC1=CC=C(O)C=C1
- O2 (MNXM735438; chebi:15379), O2, charge 0, SMILES O=O
- NH4(+) (MNXM729302; chebi:28938), H4N, charge 1, SMILES [H][N+]([H])([H])[H]
- H2O2 (MNXM732620; chebi:16240), H2O2, charge 0, SMILES [H]OO[H]
- 4-hydroxyphenylacetate (MNXM735208; chebi:48999), C8H7O3, charge -1, SMILES O=C([O-])CC1=CC=C(O)C=C1

The same reaction in each source database:
- BiGG CAOPT2: Hydrogen peroxide + Ammonium + 4-Hydroxyphenylacetate = O2 O2 + Tyramine
